Pathway figure: How a miRNA affects cellular function: Left, repression of one critical mRNA by an individual miRNA determines cell function
Paper: The Role of MicroRNAs in Development and Function of Regulatory T Cells – Lessons for a Better Understanding of MicroRNA Biology. Heike Kunze-Schumacher, et al. Front Immunol. 2020;11:2185. PMC7509487, F2
Text mining of the figure suggests these Homo sapiens genes: SOCS1, DUSP5, PTPN22, DUSP6, PTEN

Caption: (A) How a miRNA affects cellular function: Left, repression of one critical mRNA by an individual miRNA determines cell function. Deletion of specific miRNA recognition elements (MREs) through genetic engineering constitutes the gold-standard to identify “master” targets. The miR-155/SOCS1 axis represents such an example in Treg-cell biology. Right: co-targeting networks. A single miRNA might target multiple mRNAs within the same pathway, generating functional outputs despite minor regulatory effects at the level of individual targets. Repression of multiple tyrosine and dual-specificity phosphatases within the TCR signaling pathway by miR-181 may represent such a scenario. Note, that in both cases multiple alternative targets of miR-155 and miR-181 have been identified, which are likely to contribute to cellular function. (B) Context-dependent miRNA function. The function of a miRNA most likely depends on the balance between its effective concentration and the concentration of accessible MREs. This balance is determined by miRNA and mRNA transcription, possible competition of access to MREs, selective recruitment to functional RISC complexes (high molecular weight, HMW, vs. low molecular weight, LMW), post-transcriptional regulation of miRNA, as well as alternative polyadenylation and splicing of mRNA.
